Pathway: glycine biosynthesis
Organism: Thermodesulfovibrio yellowstonii (strain ATCC 51303 / DSM 11347 / YP87)

Class: Amino-acid biosynthesis

Sub-pathway: glycine from L-serine
Step 1 of 1: Serine hydroxymethyltransferase, gene glyA (THEYE_A1387), UniProt B5YFZ0, EC 2.1.2.1
  (6R)-5,10-methylene-5,6,7,8-tetrahydrofolate + glycine + H2O = (6S)-5,6,7,8-tetrahydrofolate + L-serine [RHEA:15481]
  Cofactors: pyridoxal 5'-phosphate
  Location: Cytoplasm
  Function: Catalyzes the reversible interconversion of serine and glycine with tetrahydrofolate (THF) serving as the one-carbon carrier. This reaction serves as the major source of one-carbon groups required for the biosynthesis of purines, thymidylate, methionine, and other important biomolecules. Also exhibits THF-independent aldolase activity toward beta-hydroxyamino acids, producing glycine and aldehydes, via a retro-aldol mechanism.
  Evidence for the pathway: by sequence model
